MNXR168364: reaction in the MetaNetX namespace

Reaction: UDP (MNXM1102128) + H(+) (MNXM1) + a globoside NOR2 (MNXM742373) = UDP-alpha-D-galactose (MNXM1104754) + a globoside NORint (MNXM742371)
Mass and charge balanced.
Compounds:
- UDP (MNXM1102128; chebi:58223), C9H11N2O12P2, charge -3, SMILES O=C1C=CN([C@@H]2O[C@H](COP(=O)([O-])OP(=O)([O-])[O-])[C@@H](O)[C@H]2O)C(=O)N1
- H(+) (MNXM1; mnx:PROTON), H, charge 1, SMILES [H+]
- a globoside NOR2 (MNXM742373; chebi:140619), C50H83N3O38*2, charge 0, SMILES [*]C(=O)N[C@@H](CO[C@@H]1O[C@H](CO)[C@@H](O[C@@H]2O[C@H](CO)[C@H](O[C@H]3O[C@H](CO)[C@H](O)[C@H](O[C@@H]4O[C@H](CO)[C@H](O[C@H]5O[C@H](CO)[C@H](O)[C@H](O[C@@H]6O[C@H](CO)[C@H](O)[C@H](O[C@H]7O[C@H](CO)[C@H](O)[C@H](O)[C@H]7O)[C@H]6NC(C)=O)[C@H]5O)[C@H](O)[C@H]4NC(C)=O)[C@H]3O)[C@H](O)[C@H]2O)[C@H](O)[C@H]1O)[C@@H]([*])O
- UDP-alpha-D-galactose (MNXM1104754; chebi:66914), C15H22N2O17P2, charge -2, SMILES O=C1C=CN([C@@H]2O[C@H](COP(=O)([O-])OP(=O)([O-])O[C@H]3O[C@H](CO)[C@H](O)[C@H](O)[C@H]3O)[C@@H](O)[C@H]2O)C(=O)N1
- a globoside NORint (MNXM742371; chebi:140616), C44H73N3O33*2, charge 0, SMILES [*]C(=O)N[C@@H](CO[C@@H]1O[C@H](CO)[C@@H](O[C@@H]2O[C@H](CO)[C@H](O[C@H]3O[C@H](CO)[C@H](O)[C@H](O[C@@H]4O[C@H](CO)[C@H](O[C@H]5O[C@H](CO)[C@H](O)[C@H](O[C@@H]6O[C@H](CO)[C@H](O)[C@H](O)[C@H]6NC(C)=O)[C@H]5O)[C@H](O)[C@H]4NC(C)=O)[C@H]3O)[C@H](O)[C@H]2O)[C@H](O)[C@H]1O)[C@@H]([*])O

The same reaction in each source database:
- Rhea 43588: a globoside NORint + UDP-alpha-D-galactose = a globoside NOR2 + UDP + H(+)
